3-phosphoshikimate 1-carboxyvinyltransferase (gene AROA, UniProt Q187E3, HMDBP12934); also called 5-enolpyruvylshikimate-3-phosphate synthase, EPSP synthase, EPSPS

Organism: Clostridioides difficile 630
EC: 2.5.1.19
Specific function: Catalyzes the transfer of the enolpyruvyl moiety of phosphoenolpyruvate (PEP) to the 5-hydroxyl of shikimate-3-phosphate (S3P) to produce enolpyruvyl shikimate-3-phosphate and inorganic phosphate.
Domains: EPSP_synthase (PF00275)

Associated metabolites:
D-Erythrose; Shikimate-3-phosphate

Pathways:
Biosynthesis of amino acids (map01230); Biosynthesis of secondary metabolites (map01110); chorismate biosynthesis; Phenylalanine, tyrosine and tryptophan biosynthesis (map00400)

Gene Ontology:
Biological process: cellular amino acid biosynthetic process; aromatic amino acid family biosynthetic process; chorismate biosynthetic process
Cellular component: cytoplasm
Molecular function: 3-phosphoshikimate 1-carboxyvinyltransferase activity

References:
PMID 16804543